Automatic matches of the figure's words to Caenorhabditis elegans gene names (unchecked): egl-20, lin-44, lin-17, pry-1, bar-1, pop-1

Caption: The known components of the Wnt pathway in the male seam.
Paper: A C. elegans mediator protein confers regulatory selectivity on lineage-specific expression of a transcription factor gene. Hong Zhang, et al. Genes Dev. 2000 Sep 1;14(17):2161-2172. PMC316889, Figure 6
Pathway figure: Known components of the Wnt pathway in the male seam
